EC 3.4.17.1, carboxypeptidase A (SABIO-RK enzyme)
Other names: carboxypolypeptidase; pancreatic carboxypeptidase A; tissue carboxypeptidase A
Class: Hydrolases > Acting on peptide bonds (peptide hydrolases) > Metallocarboxypeptidases

Reactions measured:
- H2O + Carbobenzoxy-Gly-Gly-Val <-> Valine + Carbobenzoxy-Gly-Gly
- H2O + Carbobenzoxy-Gly-Gly-Phe <-> Phenylalanine + Carbobenzoxy-Gly-Gly
- H2O + Carbobenzoxy-Gly-Gly-Tyr <-> Tyrosine + Carbobenzoxy-Gly-Gly
- H2O + Carbobenzoxy-Gly-Gly-Leu <-> Leucine + Carbobenzoxy-Gly-Gly
- H2O + Carbobenzoxy-Gly-Phe <-> Phenylalanine + Carbobenzoxy-Gly
- H2O + Carbobenzoxy-Gly-Tyr <-> Tyrosine + Carbobenzoxy-Gly
- H2O + Carbobenzoxy-Gly-Trp <-> Tryptophan + Carbobenzoxy-Gly
- H2O + Carbobenzoxy-Gly-Gly-Ala <-> Alanine + Carbobenzoxy-Gly-Gly
- H2O + N-(4-Methoxyphenylazoformyl)-L-phenylalanine <-> L-Phenylalanine + N-4-Methoxyphenylazoformate